Less is more: Nutrient limitation induces cross-talk of nutrient sensing pathways with NAD+ homeostasis and contributes to longevity
Less is more: Nutrient limitation induces cross-talk of nutrient sensing pathways with NAD+ homeostasis and contributes to longevity. Felicia TSANG, et al. Front Biol (Beijing). 2015 Aug;10(4):333-357. PMC5036586, Figure 1

Amino acids, preferred nitrogen sources, carbon sources and phosphate are sensed by yeast cells through various signaling pathways. Some of these pathways cross-talk via shared targets. Major functions of each pathway are summarized in Sections 2. PKA and carbon-source sensing pathways to 5. Phosphate sensing pathway. Abbreviations of the key players shown here are defined in the order of left to right and top to bottom. SPS: Ssy1-Ptr3-Ssy5 amino acid sensing pathway. Yck1/2: yeast casein kinase 1/2. Stp1/2: SPS pathway transcription factors. GAAC: general amino acid control. Gcn2: general control nonderepressible kinase. Gcn4: general control nonderepressible, leucine-zipper transcription factor. TORC2: target of rapamycin complex 2. Ypk1/2: yeast protein kinase; serine/threonine protein kinase. TORC1: target of rapamycin complex 1. Tap42-PP2A: Tap42: two A phosphatase associated protein; PP2A: protein phosphatase 2A; complex. Npr1: nitrogen permease reactivator; kinase. Gln3: glutamine metabolism; TOR transcription factor. Rtg1/3: retrograde response transcription factors. Rim15: serine/threonine kinase. Pkh1/2: PKB-activating kinase homolog 1/2; serine/threonine kinases. Sch9: S6 kinase homolog. Snf3-Rgt2: plasma membrane sensors; Snf3: sucrose non-fermenting; low glucose sensor, Rgt2; restores glucose transport; high glucose sensor. Rgt1: restores glucose transport; glucose-responsive transcription factor. SNF1: sucrose non-fermenting 1; complex. Mig1: multicopy inhibitor of GAL gene expression; transcription repressor. PKA: glucose-sensing cyclic AMP-protein kinase A pathway. Msn2/4: zinc finger STRE (stress response element; AGGGG) binding transcription factors. Pnc1: nicotinamide deamidase. Gis1: zinc finger STRE binding transcription factors. Pho85-Pho80: Pho80: cyclin, Pho85: cyclin dependent kinase; complex. Pho4: PHO pathway transcription factor.

Automatic matches of the figure's words to Homo sapiens gene names (unchecked): CRTC2, NPR1, FBN1, PRKAR1A, PRKAR1B, PRKAR2A, PRKAR2B, SLC25A33, ACTC1, ACTG1, ACTG2, EIF2AK4, ACTB, PRKACB, PRKACA, PRKACG, CRTC1, ACTA1, ACTA2, SULT1A2, SULT1A1
